Data on one enzyme class from the literature (BRENDA) (part 6 of 8)
Reaction: L-tryptophan + tetrahydrobiopterin + O2 = 5-hydroxy-L-tryptophan + 4a-hydroxytetrahydrobiopterin
Inhibitors (-) in Rattus norvegicus: iron chelators [Kaufman 1987]; 3,4-Dihydroxystyrene [Koizumi 1984]; desferrioxamine (0.010 mM or higher, irreversible loss of activity) [Cash 1985]; Aroclor 1254 [Khan 2004]; nifedipine (reduces the enzyme activity by blocking the Ca2+-influx accompanied with a reduction of 5-hydroxytryptophan, serotonin, N-acetylserotonin and melatonin intracellular content, as well as a reduction of serotonin and melatonin secretion) [Barbosa 2008]; glucocorticoids inhibits TPH2 expression, the suppression is blocked by mifepristone, i.e. RU-486 [Clark 2008]; (2S)-2-amino-5-(2-amino-6-[(1R)-1-[4-chloro-2-(3-methyl-1H-pyrazol-1-yl)phenyl]-2,2,2-trifluoroethoxy]pyrimidin-4-yl)pent-4-ynoic acid [Goldberg 2016a]; (3R)-8-(2-amino-6-[(1R)-1-[4-chloro-2-(3-methyl-1H-pyrazol-1-yl)phenyl]-2,2,2-trifluoroethoxy]pyrimidin-4-yl)-2,8-diazaspiro[4.5]decane-3-carboxylic acid [Goldberg 2016a]; (3S)-8-(2-amino-6-[(1R)-1-[4-chloro-2-(3-methyl-1H-pyrazol-1-yl)phenyl]-2,2,2-trifluoroethoxy]pyrimidin-4-yl)-2,8-diazaspiro[4.5]decane-3-carboxylic acid [Goldberg 2016a]; (3S)-8-(2-amino-6-[(1R)-1-[4-chloro-2-(3-methyl-1H-pyrazol-1-yl)phenyl]-2,2,2-trifluoroethoxy]pyrimidin-4-yl)-2-methyl-2,8-diazaspiro[4.5]decane-3-carboxylic acid [Goldberg 2016a]; 2-(2-amino-6-[(1R)-1-[4-chloro-2-(3-methyl-1H-pyrazol-1-yl)phenyl]-2,2,2-trifluoroethoxy]pyrimidin-4-yl)-2,6-diazaspiro[3.4]octane-7-carboxylic acid [Goldberg 2016a]; 3-(2-amino-6-[(1R)-1-[4-chloro-2-(3-methyl-1H-pyrazol-1-yl)phenyl]-2,2,2-trifluoroethoxy]pyrimidin-4-yl)-N-(2-methylprop-2-en-1-yl)-3-azabicyclo[3.2.1]octan-8-amine [Goldberg 2016a]; 3-amino-3-[1-(2-amino-6-[(1R)-1-[4-chloro-2-(3-methyl-1H-pyrazol-1-yl)phenyl]-2,2,2-trifluoroethoxy]pyrimidin-4-yl)piperidin-4-yl]propanoic acid [Goldberg 2016a]; 3-[(3R)-3-(2-amino-6-[(1R)-1-[4-chloro-2-(3-methyl-1H-pyrazol-1-yl)phenyl]-2,2,2-trifluoroethoxy]pyrimidin-4-yl)pyrrolidin-1-yl]-L-alanine [Goldberg 2016a]; 3-[1-(2-amino-6-[(1R)-1-[4-chloro-2-(3-methyl-1H-pyrazol-1-yl)phenyl]-2,2,2-trifluoroethoxy]pyrimidin-4-yl)piperidin-4-yl]propanoic acid [Goldberg 2016a]; 3-[3-(2-amino-6-[(1R)-1-[4-chloro-2-(3-methyl-1H-pyrazol-1-yl)phenyl]-2,2,2-trifluoroethoxy]pyrimidin-4-yl)-3,6-diazabicyclo[3.1.1]heptan-6-yl]-L-alanine [Goldberg 2016a]; 3-[3-(2-amino-6-[(1R)-1-[4-chloro-2-(3-methyl-1H-pyrazol-1-yl)phenyl]-2,2,2-trifluoroethoxy]pyrimidin-4-yl)-3,8-diazabicyclo[3.2.1]octan-8-yl]-L-alanine [Goldberg 2016a]; 3-[4-(2-amino-6-[(1R)-1-[4-chloro-2-(3-methyl-1H-pyrazol-1-yl)phenyl]-2,2,2-trifluoroethoxy]pyrimidin-4-yl)-1,4-diazepan-1-yl]-L-alanine [Goldberg 2016a]
Inhibitors (-) in Rattus norvegicus: 3-[4-(2-amino-6-[(1R)-1-[4-chloro-2-(3-methyl-1H-pyrazol-1-yl)phenyl]-2,2,2-trifluoroethoxy]pyrimidin-4-yl)piperazin-1-yl]-L-alanine [Goldberg 2016a]; 3-[5-(2-amino-6-[(1R)-1-[4-chloro-2-(3-methyl-1H-pyrazol-1-yl)phenyl]-2,2,2-trifluoroethoxy]pyrimidin-4-yl)-2,5-diazabicyclo[2.2.2]octan-2-yl]-L-alanine [Goldberg 2016a]; 3-[6-(2-amino-6-[(1R)-1-[4-chloro-2-(3-methyl-1H-pyrazol-1-yl)phenyl]-2,2,2-trifluoroethoxy]pyrimidin-4-yl)-3,6-diazabicyclo[3.1.1]heptan-3-yl]-L-alanine [Goldberg 2016a]; 3-[8-(2-amino-6-[(1R)-1-[4-chloro-2-(3-methyl-1H-pyrazol-1-yl)phenyl]-2,2,2-trifluoroethoxy]pyrimidin-4-yl)-3,8-diazabicyclo[3.2.1]octan-3-yl]-L-alanine [Goldberg 2016a]; 4-[(1R)-1-[4-chloro-2-(3-methyl-1H-pyrazol-1-yl)phenyl]-2,2,2-trifluoroethoxy]-6-[4-[(2H-tetrazol-5-yl)amino]piperidin-1-yl]pyrimidin-2-amine [Goldberg 2016a]; 7-(2-amino-6-[(1R)-1-[4-chloro-2-(3-methyl-1H-pyrazol-1-yl)phenyl]-2,2,2-trifluoroethoxy]pyrimidin-4-yl)-2,7-diazaspiro[4.4]nonane-3-carboxylic acid [Goldberg 2016a]; 8-(2-amino-6-[(1R)-1-[4-chloro-2-(3-methyl-1H-pyrazol-1-yl)phenyl]-2,2,2-trifluoroethoxy]pyrimidin-4-yl)-1,8-diazaspiro[4.5]decane-2-carboxylic acid [Goldberg 2016a]; 8-(2-amino-6-[(1R)-1-[4-chloro-2-(3-methyl-1H-pyrazol-1-yl)phenyl]-2,2,2-trifluoroethoxy]pyrimidin-4-yl)-2,8-diazaspiro[4.5]decane-3-carboxylic acid [Goldberg 2016a]; 8-(4-amino-6-[(1R)-1-[4-chloro-2-(3-methyl-1H-pyrazol-1-yl)phenyl]-2,2,2-trifluoroethoxy]-1,3,5-triazin-2-yl)-2,8-diazaspiro[4.5]decane-3-carboxylic acid [Goldberg 2016a]; 8-(4-amino-6-[(1R)-1-[4-chloro-2-(3-methyl-1H-pyrazol-1-yl)phenyl]-2,2,2-trifluoroethoxy]pyrimidin-2-yl)-2,8-diazaspiro[4.5]decane-3-carboxylic acid [Goldberg 2016a]; 8-(5-[(1R)-1-[4-chloro-2-(3-methyl-1H-pyrazol-1-yl)phenyl]-2,2,2-trifluoroethoxy]pyridazin-3-yl)-2,8-diazaspiro[4.5]decane-3-carboxylic acid [Goldberg 2016a]; 8-(5-[(1S)-1-[4-chloro-2-(3-methyl-1H-pyrazol-1-yl)phenyl]-2,2,2-trifluoroethoxy]pyrazin-2-yl)-2,8-diazaspiro[4.5]decane-3-carboxylic acid [Goldberg 2016a]; 8-(6-[(1R)-1-[4-chloro-2-(3-methyl-1H-pyrazol-1-yl)phenyl]-2,2,2-trifluoroethoxy]-2-hydroxypyrimidin-4-yl)-2,8-diazaspiro[4.5]decane-3-carboxylic acid [Goldberg 2016a]; 8-(6-[(1R)-1-[4-chloro-2-(3-methyl-1H-pyrazol-1-yl)phenyl]-2,2,2-trifluoroethoxy]-2-methylpyrimidin-4-yl)-2,8-diazaspiro[4.5]decane-3-carboxylic acid [Goldberg 2016a]; 8-(6-[(1R)-1-[4-chloro-2-(3-methyl-1H-pyrazol-1-yl)phenyl]-2,2,2-trifluoroethoxy]-2-phenoxypyrimidin-4-yl)-2,8-diazaspiro[4.5]decane-3-carboxylic acid [Goldberg 2016a]
Inhibitors (-) in Rattus norvegicus: 8-(6-[(1R)-1-[4-chloro-2-(3-methyl-1H-pyrazol-1-yl)phenyl]-2,2,2-trifluoroethoxy]pyrazin-2-yl)-2,8-diazaspiro[4.5]decane-3-carboxylic acid [Goldberg 2016a]; 8-(6-[(1R)-1-[4-chloro-2-(3-methyl-1H-pyrazol-1-yl)phenyl]-2,2,2-trifluoroethoxy]pyrimidin-4-yl)-2,8-diazaspiro[4.5]decane-3-carboxylic acid [Goldberg 2016a]; 8-[6-[(1R)-1-[4-chloro-2-(3-methyl-1H-pyrazol-1-yl)phenyl]-2,2,2-trifluoroethoxy]-2-(cyclohexylamino)pyrimidin-4-yl]-2,8-diazaspiro[4.5]decane-3-carboxylic acid [Goldberg 2016a]; 9-(2-amino-6-[(1R)-1-[4-chloro-2-(3-methyl-1H-pyrazol-1-yl)phenyl]-2,2,2-trifluoroethoxy]pyrimidin-4-yl)-3,9-diazaspiro[5.5]undecane-2-carboxylic acid [Goldberg 2016a]; ethyl (3S)-8-(2-amino-6-[(1R)-1-[4-chloro-2-(3-methyl-1H-pyrazol-1-yl)phenyl]-2,2,2-trifluoroethoxy]pyrimidin-4-yl)-2,8-diazaspiro[4.5]decane-3-carboxylate [Goldberg 2016a]; LP 533401 [Goldberg 2016a]; LX 1033 [Goldberg 2016a]; LX1606 [Goldberg 2016a]; N-[1-(2-amino-6-[(1R)-1-[4-chloro-2-(3-methyl-1H-pyrazol-1-yl)phenyl]-2,2,2-trifluoroethoxy]pyrimidin-4-yl)-3,5-dimethylpiperidin-4-yl]glycine [Goldberg 2016a]; N-[1-(2-amino-6-[(1R)-1-[4-chloro-2-(3-methyl-1H-pyrazol-1-yl)phenyl]-2,2,2-trifluoroethoxy]pyrimidin-4-yl)-4-methylpiperidin-4-yl]glycine [Goldberg 2016a]; N-[1-(2-amino-6-[(1R)-1-[4-chloro-2-(3-methyl-1H-pyrazol-1-yl)phenyl]-2,2,2-trifluoroethoxy]pyrimidin-4-yl)piperidin-4-yl]glycine [Goldberg 2016a]; N-[4-(2-amino-6-[(1R)-1-[4-chloro-2-(3-methyl-1H-pyrazol-1-yl)phenyl]-2,2,2-trifluoroethoxy]pyrimidin-4-yl)phenyl]methanesulfonamide [Goldberg 2016a]
IC50 in Rattus norvegicus: 0.000016 mM for LX 1033 (pH and temperature not specified in the publication) [Goldberg 2016a]; 0.000026 mM for (3S)-8-(2-amino-6-[(1R)-1-[4-chloro-2-(3-methyl-1H-pyrazol-1-yl)phenyl]-2,2,2-trifluoroethoxy]pyrimidin-4-yl)-2,8-diazaspiro[4.5]decane-3-carboxylic acid (pH and temperature not specified in the publication) [Goldberg 2016a]; 0.00005 mM for 3-[4-(2-amino-6-[(1R)-1-[4-chloro-2-(3-methyl-1H-pyrazol-1-yl)phenyl]-2,2,2-trifluoroethoxy]pyrimidin-4-yl)piperazin-1-yl]-L-alanine (pH and temperature not specified in the publication) [Goldberg 2016a]; 0.000055 mM for 8-(2-amino-6-[(1R)-1-[4-chloro-2-(3-methyl-1H-pyrazol-1-yl)phenyl]-2,2,2-trifluoroethoxy]pyrimidin-4-yl)-2,8-diazaspiro[4.5]decane-3-carboxylic acid (pH and temperature not specified in the publication) [Goldberg 2016a]; 0.000065 mM for 8-(6-[(1R)-1-[4-chloro-2-(3-methyl-1H-pyrazol-1-yl)phenyl]-2,2,2-trifluoroethoxy]-2-methylpyrimidin-4-yl)-2,8-diazaspiro[4.5]decane-3-carboxylic acid (pH and temperature not specified in the publication) [Goldberg 2016a]; 0.000079 mM for 8-[6-[(1R)-1-[4-chloro-2-(3-methyl-1H-pyrazol-1-yl)phenyl]-2,2,2-trifluoroethoxy]-2-(cyclohexylamino)pyrimidin-4-yl]-2,8-diazaspiro[4.5]decane-3-carboxylic acid (pH and temperature not specified in the publication) [Goldberg 2016a]; 0.000096 mM for 3-[3-(2-amino-6-[(1R)-1-[4-chloro-2-(3-methyl-1H-pyrazol-1-yl)phenyl]-2,2,2-trifluoroethoxy]pyrimidin-4-yl)-3,8-diazabicyclo[3.2.1]octan-8-yl]-L-alanine (pH and temperature not specified in the publication) [Goldberg 2016a]; 0.000128 mM for 8-(6-[(1R)-1-[4-chloro-2-(3-methyl-1H-pyrazol-1-yl)phenyl]-2,2,2-trifluoroethoxy]-2-phenoxypyrimidin-4-yl)-2,8-diazaspiro[4.5]decane-3-carboxylic acid (pH and temperature not specified in the publication) [Goldberg 2016a]; 0.000159 mM for 8-[6-[(1R)-1-[4-chloro-2-(3-methyl-1H-pyrazol-1-yl)phenyl]-2,2,2-trifluoroethoxy]-2-(cyclohexylamino)pyrimidin-4-yl]-2,8-diazaspiro[4.5]decane-3-carboxylic acid (pH and temperature not specified in the publication) [Goldberg 2016a]; 0.000211 mM for 3-[4-(2-amino-6-[(1R)-1-[4-chloro-2-(3-methyl-1H-pyrazol-1-yl)phenyl]-2,2,2-trifluoroethoxy]pyrimidin-4-yl)-1,4-diazepan-1-yl]-L-alanine (pH and temperature not specified in the publication) [Goldberg 2016a]; 0.000211 mM for 8-(6-[(1R)-1-[4-chloro-2-(3-methyl-1H-pyrazol-1-yl)phenyl]-2,2,2-trifluoroethoxy]pyrimidin-4-yl)-2,8-diazaspiro[4.5]decane-3-carboxylic acid (pH and temperature not specified in the publication) [Goldberg 2016a]; 0.000361 mM for 3-(2-amino-6-[(1R)-1-[4-chloro-2-(3-methyl-1H-pyrazol-1-yl)phenyl]-2,2,2-trifluoroethoxy]pyrimidin-4-yl)-N-(2-methylprop-2-en-1-yl)-3-azabicyclo[3.2.1]octan-8-amine (pH and temperature not specified in the publication) [Goldberg 2016a]
IC50 in Rattus norvegicus: 0.000449 mM for 3-[5-(2-amino-6-[(1R)-1-[4-chloro-2-(3-methyl-1H-pyrazol-1-yl)phenyl]-2,2,2-trifluoroethoxy]pyrimidin-4-yl)-2,5-diazabicyclo[2.2.2]octan-2-yl]-L-alanine (pH and temperature not specified in the publication) [Goldberg 2016a]; 0.000519 mM for 3-[8-(2-amino-6-[(1R)-1-[4-chloro-2-(3-methyl-1H-pyrazol-1-yl)phenyl]-2,2,2-trifluoroethoxy]pyrimidin-4-yl)-3,8-diazabicyclo[3.2.1]octan-3-yl]-L-alanine (pH and temperature not specified in the publication) [Goldberg 2016a]; 0.000583 mM for 8-(6-[(1R)-1-[4-chloro-2-(3-methyl-1H-pyrazol-1-yl)phenyl]-2,2,2-trifluoroethoxy]-2-hydroxypyrimidin-4-yl)-2,8-diazaspiro[4.5]decane-3-carboxylic acid (pH and temperature not specified in the publication) [Goldberg 2016a]; 0.000871 mM for (3S)-8-(2-amino-6-[(1R)-1-[4-chloro-2-(3-methyl-1H-pyrazol-1-yl)phenyl]-2,2,2-trifluoroethoxy]pyrimidin-4-yl)-2-methyl-2,8-diazaspiro[4.5]decane-3-carboxylic acid (pH and temperature not specified in the publication) [Goldberg 2016a]; 0.000949 mM for 9-(2-amino-6-[(1R)-1-[4-chloro-2-(3-methyl-1H-pyrazol-1-yl)phenyl]-2,2,2-trifluoroethoxy]pyrimidin-4-yl)-3,9-diazaspiro[5.5]undecane-2-carboxylic acid (pH and temperature not specified in the publication) [Goldberg 2016a]; 0.001019 mM for 3-amino-3-[1-(2-amino-6-[(1R)-1-[4-chloro-2-(3-methyl-1H-pyrazol-1-yl)phenyl]-2,2,2-trifluoroethoxy]pyrimidin-4-yl)piperidin-4-yl]propanoic acid (pH and temperature not specified in the publication) [Goldberg 2016a]; 0.00105 mM for N-[1-(2-amino-6-[(1R)-1-[4-chloro-2-(3-methyl-1H-pyrazol-1-yl)phenyl]-2,2,2-trifluoroethoxy]pyrimidin-4-yl)-3,5-dimethylpiperidin-4-yl]glycine (pH and temperature not specified in the publication) [Goldberg 2016a]; 0.001355 mM for N-[4-(2-amino-6-[(1R)-1-[4-chloro-2-(3-methyl-1H-pyrazol-1-yl)phenyl]-2,2,2-trifluoroethoxy]pyrimidin-4-yl)phenyl]methanesulfonamide (pH and temperature not specified in the publication) [Goldberg 2016a]; 0.001407 mM for N-[1-(2-amino-6-[(1R)-1-[4-chloro-2-(3-methyl-1H-pyrazol-1-yl)phenyl]-2,2,2-trifluoroethoxy]pyrimidin-4-yl)-4-methylpiperidin-4-yl]glycine (pH and temperature not specified in the publication) [Goldberg 2016a]; 0.001511 mM for N-[1-(2-amino-6-[(1R)-1-[4-chloro-2-(3-methyl-1H-pyrazol-1-yl)phenyl]-2,2,2-trifluoroethoxy]pyrimidin-4-yl)piperidin-4-yl]glycine (pH and temperature not specified in the publication) [Goldberg 2016a]; 0.001787 mM for (3R)-8-(2-amino-6-[(1R)-1-[4-chloro-2-(3-methyl-1H-pyrazol-1-yl)phenyl]-2,2,2-trifluoroethoxy]pyrimidin-4-yl)-2,8-diazaspiro[4.5]decane-3-carboxylic acid (pH and temperature not specified in the publication) [Goldberg 2016a]
IC50 in Rattus norvegicus: 0.002149 mM for 3-[(3R)-3-(2-amino-6-[(1R)-1-[4-chloro-2-(3-methyl-1H-pyrazol-1-yl)phenyl]-2,2,2-trifluoroethoxy]pyrimidin-4-yl)pyrrolidin-1-yl]-L-alanine (pH and temperature not specified in the publication) [Goldberg 2016a]; 0.002266 mM for 8-(4-amino-6-[(1R)-1-[4-chloro-2-(3-methyl-1H-pyrazol-1-yl)phenyl]-2,2,2-trifluoroethoxy]-1,3,5-triazin-2-yl)-2,8-diazaspiro[4.5]decane-3-carboxylic acid (pH and temperature not specified in the publication) [Goldberg 2016a]; 0.002714 mM for 3-[1-(2-amino-6-[(1R)-1-[4-chloro-2-(3-methyl-1H-pyrazol-1-yl)phenyl]-2,2,2-trifluoroethoxy]pyrimidin-4-yl)piperidin-4-yl]propanoic acid (pH and temperature not specified in the publication) [Goldberg 2016a]; 0.002961 mM for 8-(4-amino-6-[(1R)-1-[4-chloro-2-(3-methyl-1H-pyrazol-1-yl)phenyl]-2,2,2-trifluoroethoxy]pyrimidin-2-yl)-2,8-diazaspiro[4.5]decane-3-carboxylic acid (pH and temperature not specified in the publication) [Goldberg 2016a]; 0.003422 mM for 8-(5-[(1S)-1-[4-chloro-2-(3-methyl-1H-pyrazol-1-yl)phenyl]-2,2,2-trifluoroethoxy]pyrazin-2-yl)-2,8-diazaspiro[4.5]decane-3-carboxylic acid (pH and temperature not specified in the publication) [Goldberg 2016a]; 0.004039 mM for 3-[6-(2-amino-6-[(1R)-1-[4-chloro-2-(3-methyl-1H-pyrazol-1-yl)phenyl]-2,2,2-trifluoroethoxy]pyrimidin-4-yl)-3,6-diazabicyclo[3.1.1]heptan-3-yl]-L-alanine (pH and temperature not specified in the publication) [Goldberg 2016a]; 0.005126 mM for 3-[6-(2-amino-6-[(1R)-1-[4-chloro-2-(3-methyl-1H-pyrazol-1-yl)phenyl]-2,2,2-trifluoroethoxy]pyrimidin-4-yl)-3,6-diazabicyclo[3.1.1]heptan-3-yl]-L-alanine (pH and temperature not specified in the publication) [Goldberg 2016a]; 0.005257 mM for 8-(2-amino-6-[(1R)-1-[4-chloro-2-(3-methyl-1H-pyrazol-1-yl)phenyl]-2,2,2-trifluoroethoxy]pyrimidin-4-yl)-1,8-diazaspiro[4.5]decane-2-carboxylic acid (pH and temperature not specified in the publication) [Goldberg 2016a]; 0.00593 mM for 8-(5-[(1R)-1-[4-chloro-2-(3-methyl-1H-pyrazol-1-yl)phenyl]-2,2,2-trifluoroethoxy]pyridazin-3-yl)-2,8-diazaspiro[4.5]decane-3-carboxylic acid (pH and temperature not specified in the publication) [Goldberg 2016a]; 0.00622 mM for 3-[3-(2-amino-6-[(1R)-1-[4-chloro-2-(3-methyl-1H-pyrazol-1-yl)phenyl]-2,2,2-trifluoroethoxy]pyrimidin-4-yl)-3,6-diazabicyclo[3.1.1]heptan-6-yl]-L-alanine (pH and temperature not specified in the publication) [Goldberg 2016a]; 0.007552 mM for 4-[(1R)-1-[4-chloro-2-(3-methyl-1H-pyrazol-1-yl)phenyl]-2,2,2-trifluoroethoxy]-6-[4-[(2H-tetrazol-5-yl)amino]piperidin-1-yl]pyrimidin-2-amine (pH and temperature not specified in the publication) [Goldberg 2016a]
IC50 in Rattus norvegicus: 0.008536 mM for 7-(2-amino-6-[(1R)-1-[4-chloro-2-(3-methyl-1H-pyrazol-1-yl)phenyl]-2,2,2-trifluoroethoxy]pyrimidin-4-yl)-2,7-diazaspiro[4.4]nonane-3-carboxylic acid (pH and temperature not specified in the publication) [Goldberg 2016a]; 0.02 mM for (2S)-2-amino-5-(2-amino-6-[(1R)-1-[4-chloro-2-(3-methyl-1H-pyrazol-1-yl)phenyl]-2,2,2-trifluoroethoxy]pyrimidin-4-yl)pent-4-ynoic acid (pH and temperature not specified in the publication) [Goldberg 2016a]; 0.02 mM for 2-(2-amino-6-[(1R)-1-[4-chloro-2-(3-methyl-1H-pyrazol-1-yl)phenyl]-2,2,2-trifluoroethoxy]pyrimidin-4-yl)-2,6-diazaspiro[3.4]octane-7-carboxylic acid (pH and temperature not specified in the publication) [Goldberg 2016a]; 0.02 mM for 8-(6-[(1R)-1-[4-chloro-2-(3-methyl-1H-pyrazol-1-yl)phenyl]-2,2,2-trifluoroethoxy]pyrazin-2-yl)-2,8-diazaspiro[4.5]decane-3-carboxylic acid (pH and temperature not specified in the publication) [Goldberg 2016a]
KM in Rattus norvegicus: 0.119 mM for L-tryptophan (tryptophan hydroxylase form I) [Fujisawa 1987a]; 0.125 mM for 2-amino-4-hydroxy-6-methyltetrahydropteridine (tryptohan hydroxylase form I) [Fujisawa 1987a]; 0.119 mM for L-tryptophan [Nakata 1982b]; 0.125 mM for 2-amino-4-hydroxy-6-methyltetrahydropteridine [Nakata 1982b]; 0.0865 mM for L-tryptophan [Cash 1985]; the KM-value of TrpOH in the cerebral cortex and in the brainstem from diabetic rates are significantly increased when compared to those from control rats [Herrera 2005]
Specific activity in Rattus norvegicus: 0.082 µmol/min/mg (tryptophan hydroxylase form II) [Fujisawa 1987a, Nakata 1982b]; 0.374 µmol/min/mg (brain stem, tryptophan hydroxylase form I) [Fujisawa 1987a]; 0.0271 µmol/min/mg (brain tryptophan hydroxylase) [Nakata 1981]; 0.374 µmol/min/mg [Nakata 1982b, Park 1994]; 0.367 µmol/min/mg (brain tryptophan hydroxylase) [Cash 1985]; 0.045 µmol/min/mg (brain tryptophan hydroxylase) [Joh 1975]; 0.367 µmol/min/mg [Park 1994]
Localisation in Rattus norvegicus: soluble [Kaufman 1987]; cytoplasm (cell body) [Joh 1975]; endoplasmic reticulum (associated with cell body) [Joh 1975]; Golgi apparatus (associated with cell body) [Joh 1975]; microtubule (dendrites and axons) [Joh 1975]
Source tissue in Rattus norvegicus: brain [Kaufman 1987, Nakata 1981, Khan 2004, Herrera 2005, Zhang 2006, Lenicov 2007]; intestinal mucosa [Kaufman 1987, Goldberg 2016a]; liver [Kaufman 1987]; pineal gland [Kaufman 1987, Barbosa 2008]; brain (stem) [Fujisawa 1987a, Nakata 1982b]; brain (region of the raphe nucleus of rat midbrain) [Joh 1975]; cell culture [Hong 2007]; brain (raphe nuclei) [Scheuch 2007]; neuron (primary serotonergic, from raphe nuclei) [Scheuch 2007]; brain (circadian expression of TPH in dorsal and median raphe in correlation to glucocorticoid fluctuations, e.g. corticosterone, expression pattern, overview) [Malek 2007]; C6 glioma cell [Patel 2007]; glioma cell [Patel 2007]; brain (dorsal raphe nuclei) [Rhim 2007]; GH4-C1 cell (pituitary cell line) [Lenicov 2007]; L6 myoblast [Lenicov 2007]; RN-46A cell (raphe cell line) [Lenicov 2007]; brain (in raphe nuclei, in lateral hypothalamic nuclei and in pineal body) [Clark 2008]; frontal cortex [Clark 2008]; hypothalamus [Clark 2008]; analysis of TPH2 expression in brain tissues, overview [Clark 2008]; spinal cord (ventral horn, enzyme expression in muscle after exercise-induced fatigue and control muscle, overview) [Xu 2008]; brain (expression analysis of TPH2) [Shishkina 2007]; brain stem (TPH2 mRNA expression in the midbrain part of the dorsal raphe nucleus and in the brainstem containing the rest of the raphe complex) [Shishkina 2007]; midbrain (TPH2 mRNA expression in the midbrain part of the dorsal raphe nucleus and in the brainstem containing the rest of the raphe complex) [Shishkina 2007]; brain (dorsal raphe nucleus, expression analysis and enzyme levels of TPH2, quantitative immunoautoradiography and in situ hybridization histochemistry, overview, activity occurs also in striatum, nucleus accumbens and cingulate cortex) [Bonkale 2008]; corpus striatum [Bonkale 2008]; brain (dorsal and median raphe) [Saitoh 2007]; olfactory bulbectomized rats, i.e. OBX rats, with olfactory bulbs removed by suction, no significant difference in the effects on TPH immunoreactivity in the median raphe of OBX rats between vehicle- and antidepressants-treated animals [Saitoh 2007]; blood plasma [Goldberg 2016a]
Variants in Rattus norvegicus: polymorphism rs11178997 of the TPH2 promoter significantly reduces TPH2 transcriptional activity by 22% in primary serotonergic neurons. In contrast, no significant differences in promoter activity are observed for the G- and T-alleles of rs4570625. Reduced binding of the transcription factor POU3F2, i.e. Brn-2 or N-Oct-3, to the A-allele occur with the polymorphism rs11178997, while overexpression of POU3F2 results in a robust activation of the TPH2 promoter by about 2.7fold. The human TPH2 promoter is active in rat serotonergic raphe neurons [Scheuch 2007]
Subunits in Rattus norvegicus: tetramer [Kaufman 1987]; tetramer (4 * 59000, tryptophan hydroxylase form I from brain stem, SDS-PAGE) [Fujisawa 1987a, Nakata 1982b]; x * 55000, brain enzyme, SDS-PAGE [Cash 1985]
Molecular weight in Rattus norvegicus: 288000 Da [Kaufman 1987, Nakata 1982b]; 300000 Da [Kaufman 1987, Nakata 1982b]; 59000 Da (4 * 59000, tryptophan hydroxylase form I from brain stem, SDS-PAGE) [Fujisawa 1987a, Nakata 1982b]; 288000 Da (tryptophan hydroxylase form I, gradient PAGE) [Fujisawa 1987a]; 300000 Da (tryptophan hydroxylase form I, gel filtration) [Fujisawa 1987a]; 55000 Da (x * 55000, brain enzyme, SDS-PAGE) [Cash 1985]; 260000 Da (enzyme from brain, gradient PAGE) [Cash 1985]
pH optimum in Rattus norvegicus: 7.6 (tryptophan hydroxylase form I) [Fujisawa 1987a]; 7.6 [Nakata 1982b]; 7 (assay at) [Barbosa 2008]
pH range in Rattus norvegicus: 6-9.5 (about 50% activity at pH 6 and 9.5) [Nakata 1982b]
Temperature optimum in Rattus norvegicus: 30 °C (assay at) [Fujisawa 1987a, Nakata 1982b]; 37 °C (assay at) [Barbosa 2008]
Stability in Rattus norvegicus: EDTA: 0.05 mM stabilizes [Fujisawa 1987a]; glycerol, 10% stabilizes [Fujisawa 1987a]; L-tryptophan stabilizes [Fujisawa 1987a]; Tween 20: 0.06% stabilizes [Fujisawa 1987a]; catalase is necessary to protect the enzyme during purification [Cash 1985]
Storage in Rattus norvegicus: -80°C, 1 month, 20% loss of activity [Fujisawa 1987a]; 0°C, 20 h, 60% loss of activity [Cash 1985]
Cloning in Rattus norvegicus: expression in HeLa cells [Hong 2007]; gene TPH2, DNA and amino acid sequence determination, analysis of the TPH2 promoter and bipartite NRSE motif, a transcription element in the TPH2 promoter, a bipartite variant interrupted by a 6-base insertion, that resembles the binding motif for RE-1 silencer of transcription, i.e. REST, also known as NRSF transcription factor, quantitative reverse transcription-PCR expression analysis, sequence comparisons [Patel 2007]; transcriptional activity of the rat TPH2 promoter in GH4C1 cells, RN46A cells, and L6 myoblasts, overview [Lenicov 2007]
Purification in Rattus norvegicus: tryptophan hydroxylase form I and II, pH 4.8, ammonium sulfate, gel filtration, DEAE-Sepharose, 2-amino-4-hydroxy-6,7-dimethyltetrahydropteridine-agarose [Kaufman 1987]; brain enzyme, calcium phosphate gel, dimethyltetrahydropteridine-agarose [Nakata 1981]
Reaction and mechanism in Oryctolagus cuniculus: L-tryptophan + a 5,6,7,8-tetrahydropteridine + O2 = 5-hydroxy-L-tryptophan + a 4a-hydroxy-5,6,7,8-tetrahydropteridine (hydroxylation regiospecificity) [Moran 1999]
Natural substrates and products in Oryctolagus cuniculus: L-tryptophan + tetrahydropteridine + O2 -> 5-hydroxy-L-tryptophan + dihydropteridine + H2O (enzyme catalyzes the rate-limiting step in biosynthesis of putative neurotransmitter 5-hydroxytryptamine, serotonin) [Kaufman 1987]
Substrates and products in Oryctolagus cuniculus: L-tryptophan + tetrahydropteridine + O2 -> 5-hydroxy-L-tryptophan + dihydropteridine + H2O [Kaufman 1987, Nakata 1981, Moran 1998, Hamdan 1999]; L-tryptophan + 2-amino-4-hydroxy-6,7-dimethyl-5,6,7,8-tetrahydropteridine + O2 <=> ? [Friedman 1972]; L-tryptophan + tetrahydrobiopterin + O2 -> 5-hydroxy-L-tryptophan + 4a-hydroxytetrahydrobiopterin [Friedman 1972, Moran 1998, Pavon 2010]; L-tryptophan + tetrahydropteridine + O2 -> 5-hydroxy-L-tryptophan + dihydropteridine + H2O (cofactor tetrahydrobiopterin) [Friedman 1972, Tong 1975]; L-tryptophan + tetrahydropteridine + O2 -> 5-hydroxy-L-tryptophan + dihydropteridine + H2O (cofactor 2-amino-4-hydroxy-6,7-dimethyltetrahydropteridine) [Friedman 1972, Tong 1975]; L-tryptophan + tetrahydropteridine + O2 -> 5-hydroxy-L-tryptophan + dihydropteridine + H2O (cofactor 2-amino-4-hydroxy-6-methyltetrahydropteridine) [Friedman 1972, Tong 1975]; L-phenylalanine + tetrahydropteridine + O2 -> tyrosine + dihydropteridine + H2O (28.8% of the rate observed with L-tryptophan) [Tong 1975]; L-phenylalanine + tetrahydropteridine + O2 -> tyrosine + dihydropteridine + H2O [Moran 1998]; 2-azaisotryptophan + 6-methyltetrahydropterin + O2 -> 5-hydroxy-2-azaisotryptophan + 6-hydroxy-2-azaisotryptophan + 6-methyldihydropterin + H2O (recombinant N- and C-terminal truncated enzyme) [Moran 1999]; 4-azatryptophan + 6-methyltetrahydropterin + O2 -> 5-hydroxy-4-azatryptophan + 6-methyldihydropterin + H2O (recombinant N- and C-terminal truncated enzyme) [Moran 1999]; 4-methyltryptophan + 6-methyltetrahydropterin + O2 -> 5-hydroxy-4-methyltryptophan + 6-methyldihydropterin + H2O (recombinant N- and C-terminal truncated enzyme) [Moran 1999]; 5-methyltryptophan + 6-methyltetrahydropterin + O2 -> 5-hydroxymethyltryptophan + 5-hydroxy-4-methyltryptophan + 6-methyldihydropterin + H2O (recombinant N- and C-terminal truncated enzyme; product: more than 99% 5-hydroxymethyltryptophan) [Moran 1999]; 6-azatryptophan + 6-methyltetrahydropterin + O2 -> 5-hydroxy-6-azatryptophan + 6-methyldihydropterin + H2O (recombinant N- and C-terminal truncated enzyme) [Moran 1999]; 6-methyltryptophan + 6-methyltetrahydropterin + O2 -> 5-hydroxy-6-methyltryptophan + 6-methyldihydropterin + H2O (recombinant N- and C-terminal truncated enzyme) [Moran 1999]; 7-azatryptophan + 6-methyltetrahydropterin + O2 -> 5-hydroxy-7-azatryptophan + 6-methyldihydropterin + H2O (recombinant N- and C-terminal truncated enzyme) [Moran 1999]; 7-methyltryptophan + 6-methyltetrahydropterin + O2 -> 5-hydroxy-7-methyltryptophan + 6-methyldihydropterin + H2O (recombinant N- and C-terminal truncated enzyme) [Moran 1999]
Metals and ions in Oryctolagus cuniculus: Fe2+ (enzyme from pineal gland, stimulation) [Kaufman 1987]; Fe2+ (some brain enzymes are stimulated others not) [Kaufman 1987]; Fe2+ (stimulates in the absence of catalase) [Friedman 1972]; Fe2+ (N- and C-terminal recombinant enzyme, iron is required for activity) [Moran 1998]; Fe2+ [Pavon 2010]
Inhibitors (-) in Oryctolagus cuniculus: iron chelators [Kaufman 1987]; H2O2 (complete dependence on catalase in the absence of a mercaptan) [Friedman 1972]; L-phenylalanine (substrate inhibition with tetrahydrobiopterin as cofactor, above 0.5 mM) [Tong 1975]; L-tryptophan (substrate inhibition with 2-amino-4-hydroxy-6-methyl-5,6,7,8-tetrahydropteridine, not with 2-amino-4-hydroxy-6,7-dimethyl-5,6,7,8-tetrahydropteridine, above 0.2 mM) [Tong 1975]
Ki in Oryctolagus cuniculus: 0.197 mM for L-phenylalanine [Tong 1975]
KM in Oryctolagus cuniculus: 20% O2, cofactor 2-amino-4-hydroxy-6,7-dimethyl-5,6,7,8-tetrahydropteridine, 2.5% O2, cofactor tetrahydrobipterine [Friedman 1972]; 0.031 mM for tetrahydrobiopterin [Friedman 1972]; 0.05 mM for tryptophan (cofactor tetrahydrobiopterine) [Friedman 1972]; 0.078 mM for tryptophan (cofactor 2-amino-4-hydroxy-6-methyltetrahydropteridine) [Friedman 1972]; 0.13 mM for 2-amino-4-hydroxy-6,7-dimethyl-5,6,7,8-tetrahydropteridine [Friedman 1972]; 0.29 mM for tryptophan (cofactor 2-amino-4-hydroxy-6,7-dimethyl-5,6,7,8-tetrahydropteridine) [Friedman 1972]; 0.032 mM for L-tryptophan (cofactor tetrahydrobiopterin) [Tong 1975]; 0.286 mM for phenylalanine (cofactor tetrahydrobiopterin) [Tong 1975]; 0.0058 mM for L-tryptophan (recombinant N- and C-terminal truncated enzyme, cofactor 6-methyltetrahydrobipterin) [Moran 1998]; 0.0142 mM for tetrahydrobiopterin (recombinant N- and C-terminal truncated enzyme, substrate phenylalanine) [Moran 1998]; 0.0146 mM for 6-methyltetrahydropterin (recombinant N- and C-terminal truncated enzyme, substrate phenylalanine) [Moran 1998]; 0.0479 mM for L-tryptophan (recombinant N- and C-terminal truncated enzyme, cofactor tetrahydrobiopterin) [Moran 1998]; 0.0606 mM for L-phenylalanine (recombinant N- and C-terminal truncated enzyme, cofactor tetrahydrobiopterin) [Moran 1998]; 0.102 mM for L-phenylalanine (recombinant N- and C-terminal truncated enzyme, cofactor 6-methyltetrahydropterin) [Moran 1998]; 0.135 mM for tetrahydrobiopterin (recombinant N- and C-terminal truncated enzyme, substrate tryptophan) [Moran 1998]; 0.177 mM for 6-methyltetrahydropterin (recombinant N- and C-terminal truncated enzyme, substrate tryptophan) [Moran 1998]; 0.0021 mM for L-tryptophan [Moran 1999]; 0.0151 mM for 6-methyltryptophan [Moran 1999]; 0.0375 mM for 7-methyltryptophan [Moran 1999]; 0.0662 mM for 7-azatryptophan [Moran 1999]; 0.0865 mM for 2-azaisotryptophan [Moran 1999]; 0.262 mM for 4-azatryptophan [Moran 1999]; 0.295 mM for 6-azatryptophan [Moran 1999]; 0.994 mM for 4-methyltryptophan [Moran 1999]
kcat in Oryctolagus cuniculus: 0.0733 s-1 for 6-methyltryptophan [Moran 1999]; 0.207 s-1 for L-tryptophan [Moran 1999]; 0.217 s-1 for 2-azaisotryptophan [Moran 1999]; 0.252 s-1 for 7-azatryptophan [Moran 1999]; 0.273 s-1 for 4-methyltryptophan [Moran 1999]; 0.315 s-1 for 7-methyltryptophan [Moran 1999]; 0.358 s-1 for 4-azatryptophan [Moran 1999]; 0.533 s-1 for 6-azatryptophan [Moran 1999]
Specific activity in Oryctolagus cuniculus: 0.015 µmol/min/mg [Nakata 1981]; 0.00018 µmol/min/mg (partially purified enzyme from hindbrain) [Friedman 1972]; 0.0021 µmol/min/mg (hindbrain enzyme) [Tong 1975]
Localisation in Oryctolagus cuniculus: soluble [Kaufman 1987]
Source tissue in Oryctolagus cuniculus: brain [Kaufman 1987, Nakata 1981]; intestinal mucosa [Kaufman 1987]; liver [Kaufman 1987]; pineal gland [Kaufman 1987]; brain (hindbrain) [Friedman 1972, Tong 1975]
Post-translational modification in Oryctolagus cuniculus: less than 1% bound carbohydrate [Tong 1975]
Variants in Oryctolagus cuniculus: DELTA 1-101/DELTA last 28 residues (catalytic core) [Pavon 2010]
Subunits in Oryctolagus cuniculus: tetramer (2 * 57500 + 2 * 60000, midbrain enzyme, SDS-PAGE) [Kaufman 1987]; tetramer (2 * 57700 + 2 * 60900, hindbrain enzyme, SDS-PAGE) [Tong 1975]; tetramer [Hamdan 1999]
Molecular weight in Oryctolagus cuniculus: 57500 Da (2 * 57500 + 2 * 60000, midbrain enzyme, SDS-PAGE) [Kaufman 1987]; 60000 Da (2 * 57500 + 2 * 60000, midbrain enzyme, SDS-PAGE) [Kaufman 1987]; 220000-240000 Da (enzyme from hindbrain) [Kaufman 1987]; 57700 Da (2 * 57700 + 2 * 60900, hindbrain enzyme, SDS-PAGE) [Tong 1975]; 60900 Da (2 * 57700 + 2 * 60900, hindbrain enzyme, SDS-PAGE) [Tong 1975]; 230000 Da (gel filtration, PAGE, sucrose density gradient centrifugation) [Tong 1975]
Thermal stability in Oryctolagus cuniculus: 4 °C (complete loss of activity in absence of stabilizing agents after 24 h) [Nakata 1981]; 37 °C (half-life: 54 min) [Hamdan 1999]
Stability in Oryctolagus cuniculus: EDTA stabilizes [Nakata 1981]; glycerol stabilizes [Nakata 1981]; Tween 20 stabilizes [Nakata 1981]; Fe2+ protects against inactivation by H2O2 in absence of catalase [Friedman 1972]

Enzyme: EC 1.14.16.4: tryptophan 5-monooxygenase.
Names used in Rattus norvegicus: TPH [Khan 2004, Rhim 2007, Saitoh 2007]; TRpOH [Herrera 2005]; tryptophan-5-hydroxylase [Herrera 2005]; TPH2 [Zhang 2006, Hong 2007, Scheuch 2007, Malek 2007, Patel 2007, Lenicov 2007, Clark 2008, Shishkina 2007, Bonkale 2008]; tryptophan hydroxylase 2 [Zhang 2006, Hong 2007, Scheuch 2007, Bonkale 2008]; tryptophan hydroxylase-2 [Malek 2007, Patel 2007, Lenicov 2007, Clark 2008, Shishkina 2007]; tryptophan hydroxylase [Rhim 2007, Xu 2008, Saitoh 2007]; TPH1 [Goldberg 2016a]; tryptophan hydroxylase-1 [Goldberg 2016a]
Protein in Oryctolagus cuniculus: studied in [Kaufman 1987, Nakata 1981, Friedman 1972, Tong 1975, Moran 1998, Hamdan 1999, Moran 1999, Pavon 2010]

References:
[Kaufman 1987] Kaufman, S. Aromatic amino acid hydroxylases (1987), The Enzymes, 3rd Ed. (Boyer, P. D. , ed. ), 18, 217-282.
[Koizumi 1984] Koizumi, S.; Matsushima, Y.; Nagatsu, T.; Linuma, H.; Takeuchi, T.; Umezawa, H. 3,4-Dihydroxystyrene, a novel microbial inhibitor for phenylalanine hydroxylase and other pteridine-dependent monooxygenases (1984), Biochim. Biophys. Acta, 789, 111-118.
[Fujisawa 1987a] Fujisawa, H.; Nakata, H. Tryptophan 5-monooxygenase from rat brain stem (1987), Methods Enzymol., 142, 83-87.
[Nakata 1981] Nakata, H.; Fujisawa, H. Simple and rapid purification of tryptophan 5-monooxygenase from rabbit brain by affinity chromatography (1981), J. Biochem., 90, 567-569.
[Nakata 1982b] Nakata, H.; Fujisawa, H. Purification and properties of tryptophan 5-monooxygenase from rat brain-stem (1982), Eur. J. Biochem., 122, 41-47.
[Cash 1985] Cash, C.D.; Vayer, P.; Mandel, P.; Maitre, M. Tryptophan 5-hydroxylase. Rapid purification from whole rat brain and production of a specific antiserum (1985), Eur. J. Biochem., 149, 239-245.
[Friedman 1972] Friedman, P.A.; Kappelman, A.H.; Kaufman, S. Partial purification and characterization of tryptophan hydroxylase from rabbit hindbrain (1972), J. Biol. Chem., 247, 4165-4173.
[Joh 1975] Joh, T.H.; Shikimi, T.; Pickel, V.M.; Reis, D.J. Brain tryptophan hydroxylase: purification of, production of antibodies to, and cellular and ultrastructural localization in serotonergic neurons of rat midbrain (1975), Proc. Natl. Acad. Sci. USA, 72, 3575-3579.
[Tong 1975] Tong, J.H.; Kaufman, S. Tryptophan hydroxylase. Purification and some properties of the enzyme from rabbit hindbrain (1975), J. Biol. Chem., 250, 4152-4158.
[Park 1994] Park, D.H.; Stone, D.M.; Kim, K.S.; Joh, T.H. Characterization of recombinant mouse tryptophan hydroxylase expressed in Escherichia coli (1994), Mol. Cell. Neurosci., 5, 87-93.
[Moran 1998] Moran, G.R.; Daubner, S.C.; Fitzpatrick, P.F. Expression and characterization of the catalytic core of tryptophan hydroxylase (1998), J. Biol. Chem., 273, 12259-12266.
[Hamdan 1999] Hamdan, F.F.; Ribeiro, P. Characterization of a stable form of tryptophan hydroxylase from the human parasite Schistosoma mansoni (1999), J. Biol. Chem., 274, 21746-21754.
[Moran 1999] Moran, G.R.; Phillips, R.S.; Fitzpatrick, P.F. Influence of steric bulk and electrostatics on the hHydroxylation regiospecificity of tryptophan hydroxylase: characterization of methyltryptophans and azatryptophans as substrates (1999), Biochemistry, 38, 16283-16289.
[Khan 2004] Khan, I.A.; Thomas, P. Aroclor 1254 inhibits tryptophan hydroxylase activity in rat brain (2004), Arch. Toxicol., 78, 316-320.
[Herrera 2005] Herrera, R.; Manjarrez, G.; Hernandez, J. Inhibition and kinetic changes of brain tryptophan-5-hydroxylase during insulin-dependent diabetes mellitus in the rat (2005), Nutr. Neurosci., 8, 57-62.
[Zhang 2006] Zhang, X.; Beaulieu, J.M.; Gainetdinov, R.R.; Caron, M.G. Functional polymorphisms of the brain serotonin synthesizing enzyme tryptophan hydroxylase-2 (2006), Cell. Mol. Life Sci., 63, 6-11.
[Hong 2007] Hong, K.W.; Sugawara, Y.; Hasegawa, H.; Hayasaka, I.; Hashimoto, R.; Ito, S.; Inoue-Murayama, M. A new gain-of-function allele in chimpanzee tryptophan hydroxylase 2 and the comparison of its enzyme activity with that in humans and rats (2007), Neurosci. Lett., 412, 195-200.
[Scheuch 2007] Scheuch, K.; Lautenschlager, M.; Grohmann, M.; Stahlberg, S.; Kirchheiner, J.; Zill, P.; Heinz, A.; Walther, D.J.; Priller, J. Characterization of a functional promoter polymorphism of the human tryptophan hydroxylase 2 gene in serotonergic raphe neurons (2007), Biol. Psychiatry, 62, 1288-1294.
[Malek 2007] Malek, Z.S.; Sage, D.; Pevet, P.; Raison, S. Daily rhythm of tryptophan hydroxylase-2 messenger ribonucleic acid within raphe neurons is induced by corticoid daily surge and modulated by enhanced locomotor activity (2007), Endocrinology, 148, 5165-5172.
[Patel 2007] Patel, P.D.; Bochar, D.A.; Turner, D.L.; Meng, F.; Mueller, H.M.; Pontrello, C.G. Regulation of tryptophan hydroxylase-2 gene expression by a bipartite RE-1 silencer of transcription/neuron restrictive silencing factor (REST/NRSF) binding motif (2007), J. Biol. Chem., 282, 26717-26724.
[Rhim 2007] Rhim, Y.T.; Kim, H.; Yoon, S.J.; Kim, S.S.; Chang, H.K.; Lee, T.H.; Lee, H.H.; Shin, M.C.; Shin, M.S.; Kim, C.J. Effect of Acanthopanax senticosus on 5-hydroxytryptamine synthesis and tryptophan hydroxylase expression in the dorsal raphe of exercised rats (2007), J. Ethnopharmacol., 114, 38-43.
[Lenicov 2007] Lenicov, F.R.; Lemonde, S.; Czesak, M.; Mosher, T.M.; Albert, P.R. Cell-type specific induction of tryptophan hydroxylase-2 transcription by calcium mobilization (2007), J. Neurochem., 103, 2047-2057.
[Barbosa 2008] Barbosa, R.; Scialfa, J.H.; Terra, I.M.; Cipolla-Neto, J.; Simonneaux, V.; Afeche, S.C. Tryptophan hydroxylase is modulated by L-type calcium channels in the rat pineal gland (2008), Life Sci., 82, 529-535.
[Clark 2008] Clark, J.A.; Flick, R.B.; Pai, L.Y.; Szalayova, I.; Key, S.; Conley, R.K.; Deutch, A.Y.; Hutson, P.H.; Mezey, E. Glucocorticoid modulation of tryptophan hydroxylase-2 protein in raphe nuclei and 5-hydroxytryptophan concentrations in frontal cortex of C57/Bl6 mice (2008), Mol. Psychiatry, 13, 498-506.
[Xu 2008] Xu, C.X.; Liu, H.T.; Wang, J. Changes of 5-hydroxytryptamine and tryptophan hydroxylase expression in the ventral horn of spinal cord (2008), Neurosci. Bull., 24, 29-33.
[Shishkina 2007] Shishkina, G.T.; Kalinina, T.S.; Dygalo, N.N. Up-regulation of tryptophan hydroxylase-2 mRNA in the rat brain by chronic fluoxetine treatment correlates with its antidepressant effect (2007), Neuroscience, 150, 404-412.
[Bonkale 2008] Bonkale, W.L.; Austin, M.C. 3,4-Methylenedioxymethamphetamine induces differential regulation of tryptophan hydroxylase 2 protein and mRNA levels in the rat dorsal raphe nucleus (2008), Neuroscience, 155, 270-276.
[Saitoh 2007] Saitoh, A.; Yamaguchi, K.; Tatsumi, Y.; Murasawa, H.; Nakatani, A.; Hirose, N.; Yamada, M.; Yamada, M.; Kamei, J. Effects of milnacipran and fluvoxamine on hyperemotional behaviors and the loss of tryptophan hydroxylase-positive cells in olfactory bulbectomized rats (2007), Psychopharmacology, 191, 857-865.
[Pavon 2010] Pavon, J.A.; Eser, B.; Huynh, M.T.; Fitzpatrick, P.F. Single turnover kinetics of tryptophan hydroxylase: evidence for a new intermediate in the reaction of the aromatic amino acid hydroxylases (2010), Biochemistry, 49, 7563-7571.
[Goldberg 2016a] Goldberg, D.R.; De Lombaert, S.; Aiello, R.; Bourassa, P.; Barucci, N.; Zhang, Q.; Paralkar, P.; Valentine, J.; Zavadoski, W. Discovery of spirocyclic proline tryptophan hydroxylase-1 inhibitors (2016), Bioorg. Med. Chem. Lett., 26, 1124-1129 .